Text mining of the figure suggests these Homo sapiens genes: FGFR1, FGFR2, PTEN, SRC, TNFAIP3, YAP1, STAT3, VEGFA, HES1, MTOR, CDK6, THBS1

Caption: The FGF/FGFR signaling pathway and its downstream effectors The FGF binds to FGFR1 and activates the protein expression of downstream factors such as SRC/NF‐KB, SRC/STAT3, TNFAIP3/VEGFA, and PI3K/AKT. Furthermore, the interaction of FGF with FGFR2 also triggers the protein expression of additional downstream factors, including PTEN/Ki67, PI3K/AKT, MEK/ERK, and F‐action/YAP1/c‐JUN
Paper: Tumor Anti‐Angiogenesis Therapy and Its Influence on Immune Cell Function in the Tumor Microenvironment. Yu Tang, et al. Cancer Med. 2026 May;15(5). PMC13167399, F2
Pathway figure: FGF/FGFR signaling pathway and its downstream effectors The FGF binds to FGFR1 and activates the protein expression of downstream factors such as SRC/NF‐KB, SRC/STAT3, TNFAIP3/VEGFA, and PI3K/AKT
